(4Z,7Z,10Z,13Z,15E,17S,19Z)-17-hydroxydocosa-4,7,10,13,15,19-hexaenoate (cpd32077) in ModelSEED biochemistry

formula C22H31O3, charge -1, mass 343.485; SMILES CC/C=C\C[C@H](O)/C=C/C=C\C/C=C\C/C=C\C/C=C\CCC(=O)[O-]; InChIKey SWTYBBUBEPPYCX-YTQNUIGOSA-M

Synonyms: (17S)-hydroxydocosahexaenoate; (4Z,7E,10Z,13Z,15Z,17S,19Z)-17-hydroxydocosa 4,7,10,13,15,19-hexaenoate; (4Z,7Z,10Z,13Z,15E,17S,19Z)-17-hydroxydocosahexaenoate; 17(S)-HDHA; 17(S)-HDoHE; 17S-hydroxy-4Z,7Z,10Z,13Z,15E,19Z-docosahexaenoate; 17S-hydroxydocosahexaenoate

MetaCyc CPD-17450

Formed in:
- NADPH + H+ + (4Z,7Z,10Z,13Z,15E,17S,19Z)-17-hydroperoxydocosa-4,7,10,13,15,19-hexaenoate => H2O + NADP + (4Z,7Z,10Z,13Z,15E,17S,19Z)-17-hydroxydocosa-4,7,10,13,15,19-hexaenoate (rxn41011, EC 1.11.1.-)
Consumed in:
- O2 + (4Z,7Z,10Z,13Z,15E,17S,19Z)-17-hydroxydocosa-4,7,10,13,15,19-hexaenoate => (4Z,7S,8E,10Z,13E,15Z,17S,19Z)7-hydroperoxy-17-hydroxydocosa-4,8,10,13,15,19-hexaenoate (rxn42213)
- O2 + (4Z,7Z,10Z,13Z,15E,17S,19Z)-17-hydroxydocosa-4,7,10,13,15,19-hexaenoate => (4S,5E,7Z,10Z,13Z,15E,17S,19Z)-4-hydroperoxy-17-hydroxydocosa-5,7,10,13,15,19-hexaenoate (rxn48019)
- H2O + (4Z,7Z,10Z,13Z,15E,17S,19Z)-17-hydroxydocosa-4,7,10,13,15,19-hexaenoate => 2 GSH + (4Z,7Z,10Z,13Z,15E,17S,19Z)-17-hydroperoxydocosa-4,7,10,13,15,19-hexaenoate (rxn60390)